Candidate Homo sapiens genes, from OCR of the figure and alias matching: TRPC5, CA1, TRPC6

Caption: Model for TRPC5-mediated feedback of Ca2+ and NO signaling in endothelial cells and attenuation of Ca2+ entry through TRPC6 by NO in smooth muscle cells. Stimulation of G protein-coupled receptors (GPCRs) (such as the ATP-activated P2Y receptor) induces Ca2+ influx and activation of eNOS as a consequence of binding of Ca2+-CaM and release of eNOS from caveolin-1. TRPC5 undergoes eNOS-dependent S-nitrosylation after GPCR stimulation, resulting in amplified Ca2+ entry and secondary activation of eNOS to amplify production of NO. NO diffuses out of endothelial cells into adjacent smooth muscle cells and stimulates the guanylate cyclase, which leads to the activation of PKG in smooth muscle cells. In the most prevailing hypothesis, the magnitude of continuous Ca2+ influx through VDCC, which critically determines the contractile status of vascular smooth muscle cells, decreases and increases by membrane hyperpolarization and depolarization, respectively. TRPC6 likely functions as a depolarization (Δψ)-inducing channel or a direct Ca2+-entry pathway, activated in response to receptor stimulation. The NO/cGMP/PKG pathway suppresses TRPC6 and VDCC activity to induce relaxation of smooth muscle.
Paper: TRP channels: sensors and transducers of gasotransmitter signals. Nobuaki Takahashi, et al. Front Physiol. 2012;3:324. PMC3429092, F4
Pathway figure: TRPC5-mediated feedback of Ca2+ and NO signaling in endothelial cells and attenuation of Ca2+ entry through TRPC6 by NO in smooth muscle cells
